MNXR183072: reaction in the MetaNetX namespace

Reaction: D-glucose + D-glucose 6-phosphate = (Glc)2(P)1 + H2O
Not balanced or not checked.
Compounds:
- D-glucose (MNXM1364061; chebi:4167), C6H12O6, charge 0, SMILES OC[C@H]1OC(O)[C@H](O)[C@@H](O)[C@@H]1O
- D-glucose 6-phosphate (MNXM1364111; chebi:61548), C6H11O9P, charge -2, SMILES O=P([O-])([O-])OC[C@H]1OC(O)[C@H](O)[C@@H](O)[C@@H]1O
- (Glc)2(P)1 (MNXM174047; seedM:cpd21667)
- H2O (WATER; mnx:WATER), H2O, charge 0, SMILES [H]O[H]

The same reaction in each source database:
- ModelSEED rxn39607: H2O + (Glc)2(P)1 = D-Glucose + D-glucose-6-phosphate
